# aspartate dehydrogenase
KEGG ortholog K06989
Symbol: nadX, ASPDH
EC: 1.4.1.21

Reactions catalysed
- L-Aspartate + NADP+ <=> Iminoaspartate + NADPH + H+ (R07407)
- L-Aspartate + NAD+ <=> Iminoaspartate + NADH + H+ (R07410)

Pathways
- Nicotinate and nicotinamide metabolism (map00760)
- Metabolic pathways (map01100)
- Biosynthesis of cofactors (map01240)

Modules
- NAD biosynthesis, aspartate => quinolinate => NAD (M00115)

Functional classification
- Enzymes > 1. Oxidoreductases > 1.4  Acting on the CH-NH2 group of donors > 1.4.1  With NAD+ or NADP+ as acceptor > 1.4.1.21  aspartate dehydrogenase

Genes in model organisms
- Homo sapiens (human): ASPDH
- Mus musculus (house mouse): Aspdh
- Caenorhabditis elegans (nematode): F17C8.9
- Rattus norvegicus (rat): Aspdh
- Danio rerio (zebrafish): aspdh
- Pseudomonas aeruginosa PAO1: PA3505

Cross-references
- COG: COG1712
- GO: 0033735

References
- Yang Z et al. Aspartate dehydrogenase, a novel enzyme identified from structural and functional studies of TM1643. J Biol Chem 278:8804-8 (2003) doi:10.1074/jbc.M211892200
